Candidate Homo sapiens genes, from OCR of the figure and alias matching: LOXL3, PKD1, HDAC1, HDAC2, CDH1, CCND1, BRCA2, RAD51, MSH2, NUMA1, SMC1A

Caption: Role of LOXL3 in tumor. (a) Tumor progression and metastasis: LOXL3 physically interacts with SNAIL in perinuclear region, preventing the SNAIL degradation and nuclear export. SNAIL represses the CDH1 (E-cadherin gene) transcription, which induces epithelial-mesenchymal transition (EMT). Protein kinase D1 (PKD1) phosphorylates SNAIL and upregulates LOXL3 expression. The phosphorylation at Ser11 increases the interaction of SNAIL and LOXL3, as well as of SNAIL and HDAC1 and 2. SNAIL and HDACs complex is stabilized in the nucleus and promotes upregulation of proliferation markers, such as AJUBA and CCND1 (cyclin D1 gene). (b) Genomic stability and sustained proliferation: LOXL3 interacts with proteins involved in genomic integrity, as BRCA2, SMC1A, NUMA1, RAD51, and MSH2, with consequent DNA repair and evasion of apoptosis. Additionally, interaction of LOXL3 with BRCA2, SMC1A and NUMA1 is important to mitotic completion, which contributes to melanocyte transformation. (c) Invasion and metastasis: LOXL3 expression is downstream from TGF-β signaling pathway in gastric cancer. LOXL3 is essentially localized in the nucleus and the expression correlates with prognosis of patients. Created with BioRender.
Paper: LOXL3 Function Beyond Amino Oxidase and Role in Pathologies, Including Cancer. Talita de S. Laurentino, et al. Int J Mol Sci. 2019 Jul;20(14):3587. PMC6678131, Figure 6
Pathway figure: Role of LOXL3 in tumor
